Reaction: 2 H+ + 2 NADPH + Dimethylglyoxal <-> 2 NADP+ + 2,3-Butanediol (SABIO-RK)

Canis familiaris: trans-1,2-dihydrobenzene-1,2-diol dehydrogenase (EC 1.3.1.20), DHDH (Q9TV68). Source: Purification and characterization of dimeric dihydrodiol dehydrogenase from dog liver (PMID 7852295).
  NADPH + Dimethylglyoxal + H+ => 2,3-Butanediol + NADP+; tissue liver; rate law Michaelis-Menten; pH 7.5, 25 °C; Vmax 8.8e-05 mol s^-1 g^-1, Vmax/Km(Dimethylglyoxal) 4.4 l g^-1 s^-1, Km(Dimethylglyoxal) 2e-05 M, concentration(NADPH) 0.0001 M
Homo sapiens: aldehyde reductase (EC 1.1.1.21), AKR1B10 (O60218). Source: Identification and characterization of a novel human aldose reductase-like gene (PMID 9565553).
  NADPH + Dimethylglyoxal + H+ => NADP+ + 2,3-Butanediol; rate law Michaelis-Menten; recombinant; pH 7, 30 °C; concentration(NADPH) 0.0002 M, kcat 37.08 s^-1, Km(Dimethylglyoxal) 0.00118 M, concentration(Dimethylglyoxal) 0 to 0.02 M
Homo sapiens: aldehyde reductase (EC 1.1.1.21), AKR1B1 (P15121). Source: Identification and characterization of a novel human aldose reductase-like gene (PMID 9565553).
  NADPH + H+ + Dimethylglyoxal => NADP+ + 2,3-Butanediol; rate law Michaelis-Menten; recombinant; pH 6.2, 30 °C; concentration(Dimethylglyoxal) 0 to 0.02 M, kcat 9.767 s^-1, concentration(NADPH) 0.0002 M, Km(Dimethylglyoxal) 0.00012 M
Rattus norvegicus: estradiol 17beta-dehydrogenase (EC 1.1.1.62), Akr1c1 (Q3MHS3). Source: Molecular cloning of a novel type of rat cytoplasmic 17beta-hydroxysteroid dehydrogenase distinct from the type 5 isozyme (PMID 16788056).
  H+ + NADPH + Dimethylglyoxal => 2,3-Butanediol + NADP+; tissue liver; rate law Michaelis-Menten; recombinant; pH 7.4, 25 °C; concentration(NADPH) 0.0001 M, kcat 0.2667 s^-1, Km(Dimethylglyoxal) 0.000126 M, kcat/Km(Dimethylglyoxal) 2167 M^-1 s^-1